Caption: Schematic representation of pathways modeled on this platform. Each pathway is represented by central reactions or metabolites, truncated such for simplistic representation.Pathway abbreviations: PPP, pentose phosphate pathway; Fatty Acid Metabolism, pathway of synthesis and breakdown of fatty acids; Pantothenate and CoA Syn, pathway of pantothenate and coenzyme A synthesis; BCAA synthesis, branched chain amino acid synthesis pathway; TCA and Glyx, pathways of tricarboxylic acid cycle and glyoxylate shunt; Methyglyoxal, methyglyoxal pathway.Metabolite abbreviations: D-G6P, D-glucose-6-phosphate; Ru5P, ribulose-5-phosphate; Rib5P, ribose-5-phosphate; Xy5P, xylose-5-phosphate; G3P, glyceraldehyde-3-phosphate; DHAP, dihydroxyacetone phosphate; PEP, phosphoenolpyruvate; Pyr, pyruvate; A-CoA, acetyl-CoA; OAA, oxaloacetate; Mal, malate; Suc, succinate; Isoc, isocitrate; Glyx, glyoxylate; Cit, citrate; Thr, Threonine; IsoL, isoleucine; Leu, leucine; Val, valine; ACP, acyl carrier protein; CoA, coenzyme A; Cys, cysteine; β-Ala, beta-alanine.
Paper: A kinetic platform for in silico modeling of the metabolic dynamics in Escherichia coli. Aditya Barve, et al. Adv Appl Bioinforma Chem. 2010;3:97-110. PMC3170011, F1
Pathway figure: Schematic representation of pathways modeled on this platform
